Reaction: ADP-L-glycero-beta-D-manno-heptose:an alpha-Hep-(1->3)-4-O-phospho-alpha-Hep-(1->5)-[alpha-Kdo-(2->4)]-alpha-Kdo-(2->6)-[lipid A] heptoseI 7-alpha-heptosyltransferase
KEGG reaction R13005

Equation
ADP-L-glycero-beta-D-manno-heptose + G13208 <=> ADP + G13209

Compounds
- ADP (C00008, C10H15N5O10P2)
- ADP-L-glycero-beta-D-manno-heptose (C06398, C17H27N5O16P2)

Enzymes
- lipopolysaccharide heptosyltransferase III (EC 2.4.99.25)

Cross-references
- RHEA: 74098
